Ortholog: energy-converting hydrogenase A subunit A
KEGG ortholog K14092
Symbol: ehaA

Functional classification:
  KEGG Orthology (KO) > Not Included in Pathway or Brite > Unclassified: metabolism > Energy metabolism

Cross-references:
  COG: COG4042

References:
  Thauer RK et al. Methanogenic archaea: ecologically relevant differences in energy conservation. Nat Rev Microbiol 6:579-91 (2008) doi:10.1038/nrmicro1931
  Tersteegen A and Hedderich R. Methanobacterium thermoautotrophicum encodes two multisubunit membrane-bound [NiFe] hydrogenases. Transcription of the operons and sequence analysis of the deduced proteins. Eur J Biochem 264:930-43 (1999) doi:10.1046/j.1432-1327.1999.00692.x
  Anderson I et al. Genomic characterization of methanomicrobiales reveals three classes of methanogens. PLoS One 4:e5797 (2009) doi:10.1371/journal.pone.0005797
